Pathway: dTTP biosynthesis
Organism: Mycobacterium ulcerans (strain Agy99)

Class: Pyrimidine metabolism

Member: Thymidylate synthase, gene thyA (MUL_2178), UniProt A0PQG7, EC 2.1.1.45
  dUMP + (6R)-5,10-methylene-5,6,7,8-tetrahydrofolate = 7,8-dihydrofolate + dTMP [RHEA:12104]
  Location: Cytoplasm
  Evidence for the pathway: by sequence model
